Fbxl16 (MGI:MGI:2448488)
GO-CAM causal activity model. Organism: Mus musculus.

Other statements:
- Fbxl16 (located in cytoplasm) [GO_REF:0000008]